L-serine biosynthesis in Streptococcus suis (strain 98HAH33)

Class: Amino-acid biosynthesis

Sub-pathway: L-serine from 3-phospho-D-glycerate
Step 2 of 3: Phosphoserine aminotransferase, gene serC (SSU98_0665), UniProt A4W0D4, EC 2.6.1.52
  O-phospho-L-serine + 2-oxoglutarate = 3-phosphooxypyruvate + L-glutamate [RHEA:14329]
  4-(phosphooxy)-L-threonine + 2-oxoglutarate = (R)-3-hydroxy-2-oxo-4-phosphooxybutanoate + L-glutamate [RHEA:16573]
  Cofactors: pyridoxal 5'-phosphate
  Location: Cytoplasm
  Function: Catalyzes the reversible conversion of 3-phosphohydroxypyruvate to phosphoserine and of 3-hydroxy-2-oxo-4-phosphonooxybutanoate to phosphohydroxythreonine.
  Evidence for the pathway: by sequence model
